Caption: Schematic pathway of pyruvate metabolism in L. lactis (A) and modification of the same pathway after optimization of activity of the overproduced NADH oxidase with FAD (B). ALD, acetolactate decarboxylase.
Paper: Cofactor Engineering: a Novel Approach to Metabolic Engineering in Lactococcus lactis by Controlled Expression of NADH Oxidase. Felix Lopez de Felipe, et al. J Bacteriol. 1998 Aug;180(15):3804-3808. PMC107362, F2
Pathway figure: Schematic pathway of pyruvate metabolism in L
